Target family: Type XVIII RTKs: LMR family
Class: catalytic receptor

Members:
lemur tail kinase 1: LMTK1 (lemur tail kinase 1)
lemur tail kinase 2: LMTK2 (lemur tail kinase 2)
lemur tail kinase 3: LMTK3 (lemur tail kinase 3)